Reaction: cyanide (MNXM1107738) + 2,6-Dichlorobenzaldehyde (MNXM1133018) = (2S)-Hydroxy-(2,6-dichlorophenyl)acetonitrile (MNXM1137217)
Not balanced or not checked.
Compounds:
- cyanide (MNXM1107738; chebi:17514), CN, charge -1, SMILES [C-]#N
- 2,6-Dichlorobenzaldehyde (MNXM1133018; sabiorkM:31468), C7H4Cl2O, charge 0, SMILES O=CC1=C(Cl)C=CC=C1Cl
- (2S)-Hydroxy-(2,6-dichlorophenyl)acetonitrile (MNXM1137217; sabiorkM:31469)

The same reaction in each source database:
- SABIO-RK: Cyanide + 2,6-Dichlorobenzaldehyde = (2S)-Hydroxy-(2,6-dichlorophenyl)acetonitrile

Names: (S)-hydroxynitrile lyase
EC numbers: 4.1.2.47 ((S)-hydroxynitrile lyase)
Source identifiers: SABIO-RK 15359
MetaNetX MNXR194819
